N(6),N(6),N(6)-trimethyl-L-lysyl(79)-[histone H3] (cpd42907) in ModelSEED biochemistry

Formed in:
- 3 S-Adenosyl-L-methionine + L-lysyl(79)-[histone H3] <=> 3 S-Adenosyl-homocysteine + 3 H+ + N(6),N(6),N(6)-trimethyl-L-lysyl(79)-[histone H3] (rxn54851)
- S-Adenosyl-L-methionine + N(6),N(6)-dimethyl-L-lysyl(79)-[histone H3] <=> S-Adenosyl-homocysteine + H+ + N(6),N(6),N(6)-trimethyl-L-lysyl(79)-[histone H3] (rxn54854)